# TPP regulon

Organism: Clostridium hiranonis DSM 13275
Source: RegPrecise 3
Regulator type: RNA regulatory element
Size: 9 genes in 2 operons
Method: comparative genomics reconstruction; positions are relative to the first gene's start codon

Regulated operons:
- thiM-thiE-thiD. Element: AAAATCAAGCAGGGG... at -175 (score 56). Genes: thiM (CLOHIR_00634): Hydroxyethylthiazole kinase (EC 2.7.1.50); thiE (CLOHIR_00635): Thiamin-phosphate pyrophosphorylase (EC 2.5.1.3); thiD (CLOHIR_00636): Phosphomethylpyrimidine kinase (EC 2.7.4.7).
- thiC-thiS-thiF-thiG-thiH-thiE. Element: ATCGATGCTAGGGGC... at -275 (score 57.5). Genes: thiC (CLOHIR_00425): Thiamine biosynthesis protein ThiC; thiS (CLOHIR_00426): thiamine biosynthesis protein ThiS; thiF (CLOHIR_00427): Sulfur carrier protein adenylyltransferase ThiF; thiG (CLOHIR_00428): Thiazole biosynthesis protein ThiG; thiH (CLOHIR_00429): Thiazole biosynthesis protein ThiH; thiE (CLOHIR_00430): Thiamin-phosphate pyrophosphorylase (EC 2.5.1.3).

Biological process: Thiamine biosynthesis
Effector: Thiamine pyrophosphate
Regulator family: RF00059
Regulog: TPP - Clostridiaceae
